4,6-dimorpholino-N-(4-nitrophenyl)-1,3,5-triazin-2-amine
Homo sapiens, Comparative Toxicogenomics Database, MeSH C577756

4,6-dimorpholino-N-(4-nitrophenyl)-1,3,5-triazin-2-amine results in increased expression of protein:
- CCND1, CCNE1, MMP2, MMP9, PKM, SLC2A1 (PMID 36640941)
- LDHA, MTOR (PMID 38992767)

4,6-dimorpholino-N-(4-nitrophenyl)-1,3,5-triazin-2-amine results in decreased expression of protein:
- MAP1LC3B (PMID 36640941)
- MT-ND1 (PMID 38992767)

4,6-dimorpholino-N-(4-nitrophenyl)-1,3,5-triazin-2-amine results in increased phosphorylation of protein:
- MTOR, SQSTM1 (PMID 36640941)

Interactions in context:
- 4,6-dimorpholino-N-(4-nitrophenyl)-1,3,5-triazin-2-amine inhibits the reaction [hydroquinone results in increased expression of BAX protein] (PMID 37148176)
- 4,6-dimorpholino-N-(4-nitrophenyl)-1,3,5-triazin-2-amine promotes the reaction [sodium arsenite results in increased expression of CCND1 protein] (PMID 38977090)
- WZB117 inhibits the reaction [4,6-dimorpholino-N-(4-nitrophenyl)-1,3,5-triazin-2-amine promotes the reaction [sodium arsenite results in increased expression of CCND1 protein]] (PMID 38977090)
- Curcumin inhibits the reaction [4,6-dimorpholino-N-(4-nitrophenyl)-1,3,5-triazin-2-amine results in increased expression of CCNE1 protein] (PMID 36640941)
- 4,6-dimorpholino-N-(4-nitrophenyl)-1,3,5-triazin-2-amine promotes the reaction [sodium arsenite results in decreased expression of CDH1 protein] (PMID 38977090)
- Deoxyglucose inhibits the reaction [4,6-dimorpholino-N-(4-nitrophenyl)-1,3,5-triazin-2-amine promotes the reaction [sodium arsenite results in decreased expression of CDH1 protein]] (PMID 38977090)
- WZB117 inhibits the reaction [4,6-dimorpholino-N-(4-nitrophenyl)-1,3,5-triazin-2-amine promotes the reaction [sodium arsenite results in decreased expression of CDH1 protein]] (PMID 38977090)
- 4,6-dimorpholino-N-(4-nitrophenyl)-1,3,5-triazin-2-amine inhibits the reaction [MPC1 protein results in increased expression of COX4 protein] (PMID 38992767)
- 4,6-dimorpholino-N-(4-nitrophenyl)-1,3,5-triazin-2-amine affects the reaction [SQSTM1 protein affects the reaction [arsenite results in increased expression of HIF1A protein]] (PMID 38485781)
- 4,6-dimorpholino-N-(4-nitrophenyl)-1,3,5-triazin-2-amine inhibits the reaction [3-methyladenine results in decreased expression of HK2 protein] (PMID 36336208)
- 4,6-dimorpholino-N-(4-nitrophenyl)-1,3,5-triazin-2-amine inhibits the reaction [Curcumin results in decreased expression of HK2 protein] (PMID 36640941)
- 4,6-dimorpholino-N-(4-nitrophenyl)-1,3,5-triazin-2-amine inhibits the reaction [3-methyladenine results in decreased expression of LDHA protein] (PMID 36336208)
- 4,6-dimorpholino-N-(4-nitrophenyl)-1,3,5-triazin-2-amine inhibits the reaction [MPC1 protein results in decreased expression of LDHA protein] (PMID 38992767)
- 4,6-dimorpholino-N-(4-nitrophenyl)-1,3,5-triazin-2-amine inhibits the reaction [hydroquinone results in increased lipidation of MAP1LC3B protein] (PMID 37148176)
- Curcumin inhibits the reaction [4,6-dimorpholino-N-(4-nitrophenyl)-1,3,5-triazin-2-amine results in increased expression of MMP2 protein] (PMID 36640941)
- Curcumin inhibits the reaction [4,6-dimorpholino-N-(4-nitrophenyl)-1,3,5-triazin-2-amine results in increased expression of MMP9 protein] (PMID 36640941)
- 4,6-dimorpholino-N-(4-nitrophenyl)-1,3,5-triazin-2-amine inhibits the reaction [MPC1 protein results in decreased expression of MTOR protein] (PMID 38992767)
- 4,6-dimorpholino-N-(4-nitrophenyl)-1,3,5-triazin-2-amine inhibits the reaction [MPC1 protein results in decreased expression of PKM protein] (PMID 38992767)
- 4,6-dimorpholino-N-(4-nitrophenyl)-1,3,5-triazin-2-amine inhibits the reaction [MPC1 protein results in decreased expression of SLC2A1 protein] (PMID 38992767)
- 4,6-dimorpholino-N-(4-nitrophenyl)-1,3,5-triazin-2-amine inhibits the reaction [MPC1 protein results in increased expression of ND1 protein] (PMID 38992767)
- 4,6-dimorpholino-N-(4-nitrophenyl)-1,3,5-triazin-2-amine affects the reaction [SQSTM1 protein affects the reaction [arsenite results in increased phosphorylation of MTOR protein]] (PMID 38485781)
- 4,6-dimorpholino-N-(4-nitrophenyl)-1,3,5-triazin-2-amine inhibits the reaction [3-methyladenine results in decreased expression of MTOR protein] (PMID 36336208)
- 4,6-dimorpholino-N-(4-nitrophenyl)-1,3,5-triazin-2-amine inhibits the reaction [Cadmium Chloride results in decreased expression of and results in decreased phosphorylation of MTOR protein] (PMID 34619931)
- 4,6-dimorpholino-N-(4-nitrophenyl)-1,3,5-triazin-2-amine inhibits the reaction [hydroquinone results in decreased phosphorylation of MTOR protein] (PMID 37148176)
- Curcumin inhibits the reaction [4,6-dimorpholino-N-(4-nitrophenyl)-1,3,5-triazin-2-amine results in increased phosphorylation of MTOR protein] (PMID 36640941)
- 4,6-dimorpholino-N-(4-nitrophenyl)-1,3,5-triazin-2-amine promotes the reaction [sodium arsenite results in increased expression of PCNA protein] (PMID 38977090)
- Deoxyglucose inhibits the reaction [4,6-dimorpholino-N-(4-nitrophenyl)-1,3,5-triazin-2-amine promotes the reaction [sodium arsenite results in increased expression of PCNA protein]] (PMID 38977090)
- WZB117 inhibits the reaction [4,6-dimorpholino-N-(4-nitrophenyl)-1,3,5-triazin-2-amine promotes the reaction [sodium arsenite results in increased expression of PCNA protein]] (PMID 38977090)
- Curcumin inhibits the reaction [4,6-dimorpholino-N-(4-nitrophenyl)-1,3,5-triazin-2-amine results in increased phosphorylation of PKM protein] (PMID 36640941)
- 4,6-dimorpholino-N-(4-nitrophenyl)-1,3,5-triazin-2-amine inhibits the reaction [Cadmium Chloride results in decreased phosphorylation of RPS6KB1 protein] (PMID 34619931)
- 4,6-dimorpholino-N-(4-nitrophenyl)-1,3,5-triazin-2-amine inhibits the reaction [3-methyladenine results in decreased expression of SLC2A1 protein] (PMID 36336208)
- Curcumin inhibits the reaction [4,6-dimorpholino-N-(4-nitrophenyl)-1,3,5-triazin-2-amine results in increased phosphorylation of SLC2A1 protein] (PMID 36640941)
- 4,6-dimorpholino-N-(4-nitrophenyl)-1,3,5-triazin-2-amine promotes the reaction [sodium arsenite results in increased expression of SNAI1 protein] (PMID 38977090)
- Deoxyglucose inhibits the reaction [4,6-dimorpholino-N-(4-nitrophenyl)-1,3,5-triazin-2-amine promotes the reaction [sodium arsenite results in increased expression of SNAI1 protein]] (PMID 38977090)
- WZB117 inhibits the reaction [4,6-dimorpholino-N-(4-nitrophenyl)-1,3,5-triazin-2-amine promotes the reaction [sodium arsenite results in increased expression of SNAI1 protein]] (PMID 38977090)
- Curcumin inhibits the reaction [4,6-dimorpholino-N-(4-nitrophenyl)-1,3,5-triazin-2-amine results in increased phosphorylation of SQSTM1 protein] (PMID 36640941)
- 4,6-dimorpholino-N-(4-nitrophenyl)-1,3,5-triazin-2-amine promotes the reaction [sodium arsenite results in increased expression of TWIST1 protein] (PMID 38977090)
- Deoxyglucose inhibits the reaction [4,6-dimorpholino-N-(4-nitrophenyl)-1,3,5-triazin-2-amine promotes the reaction [sodium arsenite results in increased expression of TWIST1 protein]] (PMID 38977090)
- WZB117 inhibits the reaction [4,6-dimorpholino-N-(4-nitrophenyl)-1,3,5-triazin-2-amine promotes the reaction [sodium arsenite results in increased expression of TWIST1 protein]] (PMID 38977090)
- 4,6-dimorpholino-N-(4-nitrophenyl)-1,3,5-triazin-2-amine promotes the reaction [sodium arsenite results in increased expression of VIM protein] (PMID 38977090)
- Deoxyglucose inhibits the reaction [4,6-dimorpholino-N-(4-nitrophenyl)-1,3,5-triazin-2-amine promotes the reaction [sodium arsenite results in increased expression of VIM protein]] (PMID 38977090)
- WZB117 inhibits the reaction [4,6-dimorpholino-N-(4-nitrophenyl)-1,3,5-triazin-2-amine promotes the reaction [sodium arsenite results in increased expression of VIM protein]] (PMID 38977090)

Effects on cell and tissue processes:
- 4,6-dimorpholino-N-(4-nitrophenyl)-1,3,5-triazin-2-amine inhibits the reaction [hydroquinone results in increased apoptotic process], in Spleen, Lymphocytes, Cell Line (PMID 37148176)
- 4,6-dimorpholino-N-(4-nitrophenyl)-1,3,5-triazin-2-amine inhibits the reaction [[hydroquinone results in increased autophagy] which results in increased abundance of monodansylcadaverine], in Spleen, Lymphocytes, Cell Line (PMID 37148176)
- 4,6-dimorpholino-N-(4-nitrophenyl)-1,3,5-triazin-2-amine promotes the reaction [sodium arsenite results in increased cell population proliferation], in Ureter, Epithelial Cells, Cell Line, Transformed (PMID 38977090)
- Deoxyglucose inhibits the reaction [4,6-dimorpholino-N-(4-nitrophenyl)-1,3,5-triazin-2-amine promotes the reaction [sodium arsenite results in increased cell population proliferation]], in Ureter, Epithelial Cells, Cell Line, Transformed (PMID 38977090)
- 4,6-dimorpholino-N-(4-nitrophenyl)-1,3,5-triazin-2-amine affects the reaction [SQSTM1 protein affects the reaction [arsenite results in increased cellular metabolic process]], in Mammary Glands, Human, Epithelial Cells, Cell Line, Transformed (PMID 38485781)
- 4,6-dimorpholino-N-(4-nitrophenyl)-1,3,5-triazin-2-amine inhibits the reaction [hydroquinone results in decreased cellular metabolic process], in Spleen, Lymphocytes, Cell Line (PMID 37148176)
- 4,6-dimorpholino-N-(4-nitrophenyl)-1,3,5-triazin-2-amine promotes the reaction [[sodium arsenite affects cellular metabolic process] which results in increased abundance of Lactic Acid], in Ureter, Epithelial Cells, Cell Line, Transformed (PMID 38977090)
- 4,6-dimorpholino-N-(4-nitrophenyl)-1,3,5-triazin-2-amine promotes the reaction [sodium arsenite results in increased glucose import], in Ureter, Epithelial Cells, Cell Line, Transformed (PMID 38977090)
- [4,6-dimorpholino-N-(4-nitrophenyl)-1,3,5-triazin-2-amine co-treated with sodium arsenite] affects glycolytic process, in Ureter, Epithelial Cells, Cell Line, Transformed (PMID 38977090)
- 4,6-dimorpholino-N-(4-nitrophenyl)-1,3,5-triazin-2-amine affects the reaction [SQSTM1 protein affects the reaction [arsenite results in increased wound healing, spreading of cells]], in Mammary Glands, Human, Epithelial Cells, Cell Line, Transformed (PMID 38485781)
- 4,6-dimorpholino-N-(4-nitrophenyl)-1,3,5-triazin-2-amine inhibits the reaction [MPC1 protein results in decreased wound healing, spreading of cells], in A549 Cells (PMID 38992767)
- 4,6-dimorpholino-N-(4-nitrophenyl)-1,3,5-triazin-2-amine promotes the reaction [sodium arsenite results in increased wound healing, spreading of cells], in Ureter, Epithelial Cells, Cell Line, Transformed (PMID 38977090)
- 4,6-dimorpholino-N-(4-nitrophenyl)-1,3,5-triazin-2-amine results in increased wound healing, spreading of cells, in A549 Cells (PMID 38992767)
- Deoxyglucose inhibits the reaction [4,6-dimorpholino-N-(4-nitrophenyl)-1,3,5-triazin-2-amine promotes the reaction [sodium arsenite results in increased wound healing, spreading of cells]], in Ureter, Epithelial Cells, Cell Line, Transformed (PMID 38977090)
- WZB117 inhibits the reaction [4,6-dimorpholino-N-(4-nitrophenyl)-1,3,5-triazin-2-amine promotes the reaction [sodium arsenite results in increased wound healing, spreading of cells]], in Ureter, Epithelial Cells, Cell Line, Transformed (PMID 38977090)
